Complex: DNAJC7-HSPA8-HSP90AA1 complex
Organism: Mammalia
Source: CORUM 5.0

Subunits:
- 
- DNAJC7
- HSP90AA1